Organism: Homo sapiens
Assembly: Heterodimer

Components:
BCL2L1 (Bcl-2-like protein 1, UniProt Q07817-1), 1 copy
BAK1 (Bcl-2 homologous antagonist/killer, UniProt Q16611), 1 copy

PDB structures: 2lp8, 1bxl
Evidence: physical interaction evidence used in manual assertion (ECO:0000353); intact:EBI-707303
References: PMID 15901672, PMID 9020082, PMID 22515821

Complex: BAK1-Bcl-X complex
Complex Portal accession: CPX-860

The apoptosis effector system is largely controlled by the balance of, and interactions between, proapoptotic and prosurvival, antiapoptotic members of the Bcl-2 family of proteins.. Bcl-X acts as an apoptosis inhibitor and BAK as an activator, heterodimerization of these antagonists regulates cell survival. When not in a complex with a prosurvival protein, BAK oligomerizes in the outer mitochondrial membrane to form pores and induce the release of cytochrome c and other signaling factors.

Properties: The BH3 region of BAK adopts an amphipathic alpha-helix that binds in a hydrophobic cleft formed by the BH1, BH2, and BH3 regions of Bcl-xL.

Gene Ontology: Bcl-2 family protein complex (GO:0097136); negative regulation of release of cytochrome c from mitochondria (GO:0090201); negative regulation of mitochondrial outer membrane permeabilization involved in apoptotic signaling pathway (GO:1901029)